# SAM_alpha regulon

Organism: Mesorhizobium sp. BNC1
Source: RegPrecise 3
Regulator type: RNA regulatory element
Size: 2 genes in 2 operons
Method: comparative genomics reconstruction; positions are relative to the first gene's start codon

Regulated operons:
Operon metY
  Element: TTTATCCCCGTGGTG... at -118 (score 81.8)
  metY (Meso_0098): O-succinylhomoserine sulfhydrylase (EC 2.5.1.48) / O-acetylhomoserine sulfhydrylase (EC 2.5.1.49)
Operon metA
  Element: CAGGCGAACCCGTGG... at -132 (score 77.8)
  metA (Meso_3083): Homoserine O-succinyltransferase (EC 2.3.1.46)

Biological process: Methionine biosynthesis
Effector: S-adenosylmethionine
Regulator family: RF00521
Regulog: SAM_alpha - Rhizobiales
